A compound

Properties:
- Sequence: Tyr Val Met Gly His Phe Arg Trp Asp Arg Phe
- Type: Peptide
- Organism: Homo sapiens

Pathways:
- Hormone signaling (map04081)
- Neuroactive ligand signaling (map04082)

Networks:
- Neuroactive ligand signaling (nt06544)

Classification:
- Compounds with biological roles > Hormones and transmitters > Peptide hormones > Melanotropin
- Bioactive peptides > Pituitary hormones > Proopiomelanocortin-derived peptide

This compound is gamma-Melanotropin.
KEGG compound C16137
Also called: gamma-Melanocyte-stimulating hormone; gamma-MSH

Cross-references:
- PubChem: 47205447
- ChEBI: 80349
- NIKKAJI: J2.798.372C
